protein N-glycosylation processing of mannoproteins (cis-Golgi, yeast)

Organisms with evidence: Saccharomyces cerevisiae
Source: MetaCyc

Reaction steps:
1. GDP-α-D-mannose + Man8GlcNAc2-[protein] (isomer 8A1,2,3B1,3) => Man9GlcNAc2-[protein]  (isomer 8A1,2,3,4B1,4) + GDP + H+ (EC 2.4.1.232; 2.4.1.232-RXN)
   enzyme: initiation-specific α-1,6-mannosyltransferase [Saccharomyces cerevisiae], encoded by OCH1 (YGL038C); cofactors: Mn2+; located in Golgi apparatus, endoplasmic reticulum membrane, endoplasmic reticulum, Golgi membrane, Golgi cis cisterna
2. 10 GDP-α-D-mannose + Man9GlcNAc2-[protein]  (isomer 8A1,2,3,4B1,4) => [α-D-Man-(1→6)]10-(Man9GlcNAc2-[protein] + 10 GDP + 10 H+ (EC 2.4.1.-; RXN-22687)
   enzyme: mannan polymerase I, gene not recorded
3. 45 GDP-α-D-mannose + [α-D-Man-(1→6)]10-(Man9GlcNAc2-[protein] => [α-D-Man-(1→6)]60-(Man9GlcNAc2-[protein] + 45 GDP + 45 H+ (EC 2.4.1.-; RXN-22688)
   enzyme: mannan polymerase II, gene not recorded
4. GDP-α-D-mannose + [α-D-Man-(1→6)]60-(Man9GlcNAc2-[protein] => {[alpha-D-Man-(1->2)]-alpha-D-Man-(1->6)}60-(Man9GlcNAc2-[protein] + GDP + H+ (EC 2.4.1.-; RXN-22689)
   enzyme: mannan side-chain alpha-1,2-mannosyltransferase I, gene not recorded
5. GDP-α-D-mannose + {[alpha-D-Man-(1->2)]-alpha-D-Man-(1->6)}60-(Man9GlcNAc2-[protein] => {[alpha-D-Man-(1->2)-alpha-D-Man-(1->2)]-alpha-D-Man-(1->6)}60-(Man9GlcNAc2-[protein] + GDP + H+ (EC 2.4.1.-; RXN-22690)
   enzyme: mannan side-chain alpha-1,2-mannosyltransferase II, gene not recorded
6. GDP-α-D-mannose + {[alpha-D-Man-(1->2)-alpha-D-Man-(1->2)]-alpha-D-Man-(1->6)}60-(Man9GlcNAc2-[protein] => phosphorylated {[alpha-D-Man-(1->2)-alpha-D-Man-(1->2)]-alpha-D-Man-(1->6)}60-(Man9GlcNAc2-[protein] + GMP + H+ (EC 2.4.1.-; RXN-22693)
   enzyme: mannosylphosphate transferase, gene not recorded
7. GDP-α-D-mannose + phosphorylated {[alpha-D-Man-(1->2)-alpha-D-Man-(1->2)]-alpha-D-Man-(1->6)}60-(Man9GlcNAc2-[protein] => N-glycosylated mannoprotein (yeast) + GDP + H+ (EC 2.4.1.-; RXN-22691)
   enzyme: mannan side-chain alpha-1,3-mannosyltransferase, gene not recorded

Genes (1): OCH1

Identifier: PWY-8323
Synonyms: yeast mannan biosynthesis
Pathway class: Protein Glycosylation
Linked pathways: Man8GlcNAc2-[protein] (isomer 8A1,2,3B1,3) -> protein N-glycosylation processing phase (endoplasmic reticulum, yeast)
Expected taxonomic range: Ascomycota
